Regulator: JPH2 (junctophilin 2)
Species: Homo sapiens
Database: CollecTRI2
Regulator class: DNA-binding transcription factor
Content: signed links from curated resources and from text mining of abstracts (ExTRI2); counts in brackets are statements of an increase or a decrease

Activated targets (5):
- CAV3 (caveolin 3): ExTRI2; PMID 32053184
- ISL1 (ISL LIM homeobox 1): ExTRI2; PMID 22511307
- KCNN2 (potassium calcium-activated channel subfamily N member 2): ExTRI2 (2 up, 0 down); PMID 31904168
- NKX2-5 (NK2 homeobox 5): ExTRI2; PMID 22511307
- TBX1 (T-box transcription factor 1): ExTRI2; PMID 22511307

Targets with no sign in the literature, given a positive sign by the database's default rules (1):
- RYR2 (ryanodine receptor 2): ExTRI2; PMID 32053184
